Pathway figure: Tumor necrosis factorA (TNF)/TNF receptor (TNFR)-mediated cell signaling
Paper: Targeting TNF and TNF Receptor Pathway in HIV-1 Infection: from Immune Activation to Viral Reservoirs. Sébastien Pasquereau, et al. Viruses. 2017 Apr;9(4):64. PMC5408670, F1
Possible Homo sapiens genes, matched automatically to the figure's text: CD4, TNF, TRAF2, FADD, TRADD

Caption: Tumor necrosis factor-α (TNF)/TNF receptor (TNFR)-mediated cell signaling. The binding of TNF to TNFRs leads to the recruitment of adaptor proteins—TNFR-associated death domain (TRADD), Fas-Associated death domain (FADD), TNF receptor associated factor (TRAF), and receptor interacting protein (RIP)—that activates several signaling cascades leading to the activation of transcription factors (NF-κB, AP-1 among others) and/or caspase cascades. COX-2: cyclooxygenase-2; FADD: Fas-associated death domain; GM-CSF: Granulocyte-macrophage colony-stimulating factor; IκB: NF-κB inhibitor; IKK: IκB kinase; Il: Interleukin; NFκB: Nuclear factor-κB; TACE: TNF-α converting enzyme; TRAF2: TNFR-associated factor 2; TRADD: TNFR-associated death domain.
